MNXR205529: reaction in the MetaNetX namespace

Reaction: (S)-carnitine (MNXM1105736) [side 1] + O-4,8-dimethylnonanoyl-(R)-carnitine (MNXM8138) [side 2] = (S)-carnitine (MNXM1105736) [side 2] + O-4,8-dimethylnonanoyl-(R)-carnitine (MNXM8138) [side 1]
Mass and charge balanced. Transport between compartments.
Compounds:
- (S)-carnitine (MNXM1105736; chebi:11060), C7H15NO3, charge 0, SMILES C[N+](C)(C)C[C@@H](O)CC(=O)[O-]
- O-4,8-dimethylnonanoyl-(R)-carnitine (MNXM8138; chebi:84654), C18H35NO4, charge 0, SMILES CC(C)CCCC(C)CCC(=O)O[C@H](CC(=O)[O-])C[N+](C)(C)C

The same reaction in each source database:
- VMH HMR_3520: L-Carnitine [mitochondrion] + 4,8-dimethylnonanoyl carnitine [cytosol] => L-Carnitine [cytosol] + 4,8-dimethylnonanoyl carnitine [mitochondrion]
